Decrease, Chlorophyll synthesis
Key event 1473, AOP-Wiki

Level of organisation: Cellular
Upstream events: Decrease, ATP production
Downstream events: Decrease, Light harvest capacity

Part of:
- Reduction in photophosphorylation leading to growth inhibition in aquatic plants (AOP 245, as key event)